# Deoxyribose-phosphate aldolase 2 (gene DEOC2, UniProt Q6A655, HMDBP12275); also called DERA 2, 2-deoxy-D-ribose 5-phosphate aldolase 2, Phosphodeoxyriboaldolase 2, Deoxyriboaldolase 2

Organism: Cutibacterium acnes KPA171202
EC: 4.1.2.4
Specific function: Catalyzes a reversible aldol reaction between acetaldehyde and D-glyceraldehyde 3-phosphate to generate 2-deoxy-D-ribose 5-phosphate.
Domains: DeoC (PF01791)

## Pathways
2-deoxy-D-ribose 1-phosphate degradation; pentose phosphate pathway

## Associated metabolites
2-Deoxy-D-ribose

## Gene Ontology
Biological process: carbohydrate catabolic process; deoxyribonucleotide catabolic process; deoxyribose phosphate catabolic process
Cellular component: cytoplasm
Molecular function: deoxyribose-phosphate aldolase activity

## References
PMID 15286373